MNXR103556: RE1829

Reaction: 7alpha-hydroxy-3-oxo-4-cholestenoic acid anion + 2 H(+) + NADPH = NADP(+) + 3beta,7alpha-Dihydroxy-5-cholestenoate
Mass and charge balanced.
Compounds:
- 7alpha-hydroxy-3-oxo-4-cholestenoic acid anion (MNXM164390; biggM:CE2345), C27H41O4, charge -1, SMILES CC(CCC[C@@H](C)C1CCC2C3C(CC[C@@]21C)[C@@]1(C)CCC(=O)C=C1C[C@H]3O)C(=O)[O-]
- H(+) (MNXM1; mnx:PROTON), H, charge 1, SMILES [H+]
- NADPH (MNXM738702; chebi:57783), C21H26N7O17P3, charge -4, SMILES NC(=O)C1=CN([C@@H]2O[C@H](COP(=O)([O-])OP(=O)([O-])OC[C@H]3O[C@@H](N4C=NC5=C4N=CN=C5N)[C@H](OP(=O)([O-])[O-])[C@@H]3O)[C@@H](O)[C@H]2O)C=CC1
- NADP(+) (MNXM5; chebi:58349), C21H25N7O17P3, charge -3, SMILES NC(=O)C1=CC=C[N+]([C@@H]2O[C@H](COP(=O)([O-])OP(=O)([O-])OC[C@H]3O[C@@H](N4C=NC5=C4N=CN=C5N)[C@H](OP(=O)([O-])[O-])[C@@H]3O)[C@@H](O)[C@H]2O)=C1
- 3beta,7alpha-Dihydroxy-5-cholestenoate (MNXM6853; chebi:81015), C27H44O4, charge 0, SMILES CC(CCC[C@@H](C)[C@H]1CC[C@H]2[C@@H]3[C@H](O)C=C4C[C@@H](O)CC[C@]4(C)[C@H]3CC[C@]12C)C(=O)O

The same reaction in each source database:
- BiGG RE1829C (RE1829): H+ + Nicotinamide adenine dinucleotide phosphate - reduced + 7alpha-hydroxy-3-oxo-4-cholestenoic acid anion = Nicotinamide adenine dinucleotide phosphate + 3beta,7alpha-dihydroxy-5-cholestenoate
- BiGG RE1829M (RE1829): H+ + Nicotinamide adenine dinucleotide phosphate - reduced + 7alpha-hydroxy-3-oxo-4-cholestenoic acid anion = Nicotinamide adenine dinucleotide phosphate + 3beta,7alpha-dihydroxy-5-cholestenoate
